Curated chemical-gene interactions, Comparative Toxicogenomics Database
Organism: Rattus norvegicus

Interactions in context:
- the compound binds to and results in increased activity of AHR protein (PMID 11525907)

Compound: cyclopenta(c,d)pyrene (MeSH C016328)
